2-deoxy-D-ribose 1-phosphate degradation in Mycobacterium avium (strain 104)

Class: Carbohydrate degradation

Sub-pathway: D-glyceraldehyde 3-phosphate and acetaldehyde from 2-deoxy-alpha-D-ribose 1-phosphate
Step 2 of 2: Deoxyribose-phosphate aldolase, gene deoC (MAV_4672), UniProt A0QLL2, EC 4.1.2.4
  2-deoxy-D-ribose 5-phosphate = D-glyceraldehyde 3-phosphate + acetaldehyde [RHEA:12821]
  Location: Cytoplasm
  Function: Catalyzes a reversible aldol reaction between acetaldehyde and D-glyceraldehyde 3-phosphate to generate 2-deoxy-D-ribose 5-phosphate.
  Evidence for the pathway: by sequence model
